A biosynthetic gene cluster
Organism: Pseudomonas aeruginosa PAO1 (NCBI taxon 208964)
Biosynthetic class: other
Locus: AE004091.2, positions 3930743-3936837. Evidence linking the locus to the compound: Heterologous expression; Knock-out studies; Enzymatic assays
Annotation: completeness unknown, quality questionable.

Genes, in cluster order
- PA3515 (AAG06903.1; 357 aa, - strand): hypothetical protein. predicted role: biosynthetic, additional; domains PCMT
- PA3516 (AAG06904.1; 483 aa, - strand): probable lyase. predicted role: biosynthetic, additional
- PA3517 (AAG06905.1; 477 aa, - strand): probable lyase. predicted role: biosynthetic, additional
- PA3518 (AAG06906.1; 328 aa, - strand): hypothetical protein
- PA3519 (AAG06907.1; 345 aa, - strand): hypothetical protein

References: doi:10.1126/science.abj6749

This cluster makes fluopsin C (MIBiG BGC0002645).

Compounds
- fluopsin C: C4H8CuN2O2S2, 242.9323 Da; SMILES CN1C=[S][Cu]2([S]=CN(C)O2)O1; bioactivity: Antibiotic (antibacterial), Antifungal; structure evidence: Mass spectrometry [doi:10.1126/science.abj6749]; database ids pubchem:169285, npatlas:NPA033348